Hydroxytryptophol
Homo sapiens, Comparative Toxicogenomics Database, MeSH D006917

Interactions in context:
- SULT1A1 protein results in increased sulfation of Hydroxytryptophol (PMID 11181495)
- SULT1A3 protein results in increased sulfation of Hydroxytryptophol (PMID 11181495)

Effects on cell and tissue processes:
- [sodium arsenite affects heterocycle metabolic process] which results in decreased abundance of Hydroxytryptophol, in Hep G2 Cells (PMID 38734222)
